ASCL5 (Homo sapiens): relations recorded in Comparative Toxicogenomics Database

ASCL5 is affected by Resveratrol [PMID 23557933].